iNRG857_1313: Transport; Inner Membrane
Organism: Escherichia coli O83:H1 str. NRG 857C
7 reactions and 1 gene.

1. Cyanate transport via proton symport (periplasm)
   Cyanate [periplasm] + H+ [periplasm] → Cyanate [cytosol] + H+ [cytosol]

2. S-methylmethionine permease (periplasm)
   H+ [periplasm] + S-Methyl-L-methionine [periplasm] → H+ [cytosol] + S-Methyl-L-methionine [cytosol]

3. 2-O-alpha-mannosyl-D-glycerate transport via PEP:Pyr PTS (periplasm)
   2(alpha-D-Mannosyl)-D-glycerate [periplasm] + Phosphoenolpyruvate [cytosol] → 2(alpha-D-Mannosyl-6-phosphate)-D-glycerate [cytosol] + Pyruvate [cytosol]

4. 3-hydroxycinnamic acid transport via proton symport, reversible (periplasm)
   3-hydroxycinnamic acid [periplasm] + H+ [periplasm] ⇌ 3-hydroxycinnamic acid [cytosol] + H+ [cytosol]

5. Psicoselysine transport via proton symport (periplasm)
   H+ [periplasm] + Psicoselysine [periplasm] → H+ [cytosol] + Psicoselysine [cytosol]

6. Indole transport via proton symport, irreversible (periplasm)
   H+ [cytosol] + Indole [cytosol] → H+ [periplasm] + Indole [periplasm]
   Genes: NRG857_02190

7. 3-(3-hydroxyphenyl)propionate transport via proton symport, reversible (periplasm)
   3-(3-hydroxy-phenyl)propionate [periplasm] + H+ [periplasm] ⇌ 3-(3-hydroxy-phenyl)propionate [cytosol] + H+ [cytosol]